SBML model, repository matthiaskoenig/sbmlutils: sd-mutation.ode

XPP model
This model was converted from XPP ode format to SBML using sbmlutils-0.1.5a6.
############################# # SYSTEM DEFINING EQUATIONS # ############################# v' = 1000. * V_DOT(v,n,k_so,k_ex,h) n' = 1000. * N_DOT(v,n,k_so,k_ex) k_so' = 1000. * K_SO_DOT(v,n,k_so,k_ex) k_ex' = 1000. * K_EX_DOT(v,n,k_so,k_ex) h' = 1000. * H_DOT(v,h)
###################### # INITIAL CONDITIONS # ######################
# PHYSIOLOGICAL ############### # par KBATH=4 # init v=-68.019025 # init n=0.064944565 # init k_so=130.99026 # init k_ex=3.9992148
# TONIC FIRING ############## # par KBATH=7 # init v=-56.844971 # init n=0.14995722 # init k_so=136.81308 # init k_ex=6.9882756
# SEIZURE-LIKE ##############
# kbath: #KBATH=4+20*heav(t-10)*heav(50-t) #par IAPP=0 #par MAX_PUMP=5.2471672
# iapp: #IAPP=50*heav(t-10)*heav(17-t) #par KBATH=4.01 #par MAX_PUMP=5.2471672
# pump: par t1=10 par t2=17.1 par t3=22.1 #par t1=10 #par t2=25 #par t3=30
stim(arg)=heav(t1-arg)*(1-((1-0.2)/t1)*arg)+ 0.2*heav(arg-(t1+0.000001))*heav(t2-arg) + heav(arg-(t2+0.000001))*heav(t3-arg)*(0.2+(1-0.2)/(t3-t2)*(arg-t2))+heav(arg-(t3+0.000001)) MAX_PUMP(t)=5.2471672*stim(t) par KBATH=4.0 par IAPP=0
init v=-67.971672 init n=0.065193631 init k_so=131.07088 init k_ex=4.0102115 init h=0.69483376
# TONIC FIRING ############## # par KBATH=12 # init v=-5.8720033538E+01 # init n=1.3065201430E-01 # init k_so=1.3504571762E+02 # init k_ex=1.1993252621E+01
# PERIODIC SD ############# # par KBATH=17 # init v=-93.984886 # init n=0.0063529861 # init k_so=117.70079 # init k_ex=5.4777171
par F_DIFF=0.05 par Vmax=-66.8091
########## # GATING # ########## ALPHA_N(v) = 0.01 * (v + 34.0) / (1.0 - exp(-0.1 * (v + 34.0))) BETA_N(v) = 0.125 * exp(-(v + 44.0) / 80.0) ALPHA_M(v) = 0.1 * (v + 30.0) / (1.0 - exp(-0.1 * (v + 30.0))) BETA_M(v) = 4.0 * exp(-(v + 55.0) / 18.0) ALPHA_H(v) = 0.07* exp( -0.05* (v+44)) BETA_H(v) = 1.0 / (1 + exp(-0.1 * (v + 14))) TAU_H1(v) = (1.0/(ALPHA_H(v)+BETA_H(v)))/PHI TAU_H(x) = TAU_H1(x)*(1.335*tanh((x-Vmax)*0.1)+1.665) H_INF(v) = ALPHA_H(V) / (ALPHA_H(v) + BETA_H(v)) M(v) = ALPHA_M(v) / (ALPHA_M(v) + BETA_M(v)) #H(n) = 1 - 1. / (1 + exp(-6.5*(n-0.35)))
###################### # ION CONCENTRATIONS # ###################### par VOL_SO=2.16 par VOL_EX=0.72 par NA_SO_INI=27. par K_SO_INI=130.98993 par NA_EX_INI=120.
#par V_INI=-68.
NA_SO(k_so) = NA_SO_INI + K_SO_INI - k_so NA_EX(k_so) = (NA_SO_INI * VOL_SO + NA_EX_INI * VOL_EX - NA_SO(k_so) * VOL_SO) / VOL_EX
##################### # NERNST POTENTIALS # ##################### EK(k_so,k_ex) = 26.64 * log(k_ex/k_so) ENA(k_so) = 26.64 * log(NA_EX(k_so)/NA_SO(k_so))
############ # CURRENTS # ############ par G_NA_L=0.0175 par G_NA_G=100. par G_K_L=0.05 par G_K_G=40.
par NA_PUMP=25 par K_PUMP=5.5
I_NA_L(v,k_so) = G_NA_L * (v - ENA(k_so)) I_NA_G(v,n,k_so,h) = G_NA_G * M(v) * M(v) * M(v) * h * (v - ENA(k_so)) I_K_L(v,k_so,k_ex) = G_K_L * (v - EK(k_so,k_ex)) I_K_G(v,n,k_so,k_ex) = G_K_G * n * n * n * n * (v - EK(k_so,k_ex)) IPUMP(k_so,k_ex) = MAX_PUMP(t) / (1.0 + exp((NA_PUMP - NA_SO(k_so))/3.)) / (1. + exp(K_PUMP - k_ex))
I_NA(v,n,k_so,k_ex,h) = I_NA_L(v,k_so) + I_NA_G(v,n,k_so,h) + 3. * IPUMP(k_so,k_ex) I_K(v,n,k_so,k_ex) = I_K_L(v,k_so,k_ex) + I_K_G(v,n,k_so,k_ex) - 2. * IPUMP(k_so,k_ex) JDIFF(k_ex) = F_DIFF * 4. / 3. * (KBATH - k_ex) / 1000.
################## # RATE FUNCTIONS # ################## par PHI=3 par C=1 par CONV=9.55589e-05
V_DOT(v,n,k_so,k_ex,h) = -1. / C * (I_NA(v,n,k_so,k_ex,h) + I_K(v,n,k_so,k_ex)-IAPP) N_DOT(v,n,k_so,k_ex) = PHI * (ALPHA_N(v) * (1 - n) - BETA_N(v) * n) K_SO_DOT(v,n,k_so,k_ex) = -1. / VOL_SO * CONV * I_K(v,n,k_so,k_ex) K_EX_DOT(v,n,k_so,k_ex) = 1. / VOL_EX * CONV * I_K(v,n,k_so,k_ex) + JDIFF(k_ex) H_DOT(v,h) = (1.0 / TAU_H(v)) * (H_INF(v) - h)
############### # AUXILIARIES # ############### #aux _Ina_gl = I_NA_L(v,k_so) + I_NA_G(v,n,k_so,h) #aux _Ik_gl = I_K_L(v,k_so,k_ex) + I_K_G(v,n,k_so,k_ex) aux _ENA = ENA(k_so) aux _EK = EK(k_so,k_ex) aux _stim = stim(t) aux _Ip = IPUMP(k_so,k_ex) ############ # NUMERICS # ############ #@ meth=runge-kutta @ meth=cvode @ dt=1e-4,tol=1e-10,atol=1e-10 @ maxstor=1000000000, bounds=10000000 @ total=100 @ bell=0
############ # GRAPHICS # ############ @ xhi=100 @ nplot=4, yp1=v, yp2=_EK, yp3=_ENA, yp4=_stim, ylo=-150, yhi=160 #@ nplot=4, yp1=k_so, yp2=k_ex, yp3=_NA_SO, yp4=_NA_EX, ylo=0, yhi=150
done
This file has been produced by sbmlutils.
Copyright © 2017 Matthias Koenig
Redistribution and use of any part of this model, with or without modification, are permitted provided that the following conditions are met:
Redistributions of this SBML file must retain the above copyright notice, this list of conditions and the following disclaimer.
Redistributions in a different form must reproduce the above copyright notice, this list of conditions and the following disclaimer in the documentation and/or other materials provided with the distribution.


Rules and equations
- d(v)/dt = 1000 * v_dot(v, n, k_so, k_ex, h, c, g_k_g, g_k_l, g_na_g, g_na_l, iapp, k_pump, k_so_ini, na_ex_ini, na_pump, na_so_ini, t, t1, t2, t3, vol_ex, vol_so)
- d(n)/dt = 1000 * n_dot(v, n, k_so, k_ex, phi)
- d(k_so)/dt = 1000 * k_so_dot(v, n, k_so, k_ex, conv, g_k_g, g_k_l, k_pump, k_so_ini, na_pump, na_so_ini, t, t1, t2, t3, vol_so)
- d(k_ex)/dt = 1000 * k_ex_dot(v, n, k_so, k_ex, conv, f_diff, g_k_g, g_k_l, k_pump, k_so_ini, kbath, na_pump, na_so_ini, t, t1, t2, t3, vol_ex)
- d(h)/dt = 1000 * h_dot(v, h, phi, vmax)
- _ena = ena(k_so, k_so_ini, na_ex_ini, na_so_ini, vol_ex, vol_so)
- _ek = ek(k_so, k_ex)
- _stim = stim(t, t1, t2, t3)
- _ip = ipump(k_so, k_ex, k_pump, k_so_ini, na_pump, na_so_ini, t, t1, t2, t3)
- t = time

Functions
- max(x, y) = {x if x > y; otherwise y}
- min(x, y) = {x if x < y; otherwise y}
- heav(x) = {0 if x < 0; 0.5 if x = 0; 1 if x > 0; otherwise 0}
- mod(x, y) = {x - y * ceiling(x / y) if x < 0 xor y < 0; otherwise x - y * floor(x / y)}
- stim(arg, t1, t2, t3) = heav(t1 - arg) * (1 - (1 - 0.2) / t1 * arg) + 0.2 * heav(arg - (t1 + 1e-06)) * heav(t2 - arg) + heav(arg - (t2 + 1e-06)) * heav(t3 - arg) * (0.2 + (1 - 0.2) / (t3 - t2) * (arg - t2)) + heav(arg - (t3 + 1e-06))
- max_pump(t, t1, t2, t3) = 5.24717 * stim(t, t3, t2, t1)
- alpha_n(v) = 0.01 * (v + 34) / (1 - exp((-0.1) * (v + 34)))
- beta_n(v) = 0.125 * exp((-(v + 44)) / 80)
- alpha_m(v) = 0.1 * (v + 30) / (1 - exp((-0.1) * (v + 30)))
- beta_m(v) = 4 * exp((-(v + 55)) / 18)
- alpha_h(v) = 0.07 * exp((-0.05) * (v + 44))
- beta_h(v) = 1 / (1 + exp((-0.1) * (v + 14)))
- tau_h1(v, phi) = 1 / (alpha_h(v) + beta_h(v)) / phi
- tau_h(x, phi, vmax) = tau_h1(x, phi) * (1.335 * tanh((x - vmax) * 0.1) + 1.665)
- h_inf(v) = alpha_h(v) / (alpha_h(v) + beta_h(v))
- m(v) = alpha_m(v) / (alpha_m(v) + beta_m(v))
- na_so(k_so, k_so_ini, na_so_ini) = na_so_ini + k_so_ini - k_so
- na_ex(k_so, k_so_ini, na_ex_ini, na_so_ini, vol_ex, vol_so) = (na_so_ini * vol_so + na_ex_ini * vol_ex - na_so(k_so, na_so_ini, k_so_ini) * vol_so) / vol_ex
- ek(k_so, k_ex) = 26.64 * log10(k_ex / k_so)
- ena(k_so, k_so_ini, na_ex_ini, na_so_ini, vol_ex, vol_so) = 26.64 * log10(na_ex(k_so, k_so_ini, na_ex_ini, na_so_ini, vol_ex, vol_so) / na_so(k_so, na_so_ini, k_so_ini))
- i_na_l(v, k_so, g_na_l, k_so_ini, na_ex_ini, na_so_ini, vol_ex, vol_so) = g_na_l * (v - ena(k_so, k_so_ini, na_ex_ini, na_so_ini, vol_ex, vol_so))
- i_na_g(v, n, k_so, h, g_na_g, k_so_ini, na_ex_ini, na_so_ini, vol_ex, vol_so) = g_na_g * m(v) * m(v) * m(v) * h * (v - ena(k_so, k_so_ini, na_ex_ini, na_so_ini, vol_ex, vol_so))
- i_k_l(v, k_so, k_ex, g_k_l) = g_k_l * (v - ek(k_so, k_ex))
- i_k_g(v, n, k_so, k_ex, g_k_g) = g_k_g * n * n * n * n * (v - ek(k_so, k_ex))
- ipump(k_so, k_ex, k_pump, k_so_ini, na_pump, na_so_ini, t, t1, t2, t3) = max_pump(t, t1, t2, t3) / (1 + exp((na_pump - na_so(k_so, na_so_ini, k_so_ini)) / 3)) / (1 + exp(k_pump - k_ex))
- i_na(v, n, k_so, k_ex, h, g_na_g, g_na_l, k_pump, k_so_ini, na_ex_ini, na_pump, na_so_ini, t, t1, t2, t3, vol_ex, vol_so) = i_na_l(v, k_so, g_na_l, k_so_ini, na_ex_ini, na_so_ini, vol_ex, vol_so) + i_na_g(v, n, k_so, h, g_na_g, k_so_ini, na_ex_ini, na_so_ini, vol_ex, vol_so) + 3 * ipump(k_so, k_ex, k_pump, k_so_ini, na_pump, na_so_ini, t, t1, t2, t3)
- i_k(v, n, k_so, k_ex, g_k_g, g_k_l, k_pump, k_so_ini, na_pump, na_so_ini, t, t1, t2, t3) = i_k_l(v, k_so, k_ex, g_k_l) + i_k_g(v, n, k_so, k_ex, g_k_g) - 2 * ipump(k_so, k_ex, k_pump, k_so_ini, na_pump, na_so_ini, t, t1, t2, t3)
- jdiff(k_ex, f_diff, kbath) = f_diff * 4 / 3 * (kbath - k_ex) / 1000
- v_dot(v, n, k_so, k_ex, h, c, g_k_g, g_k_l, g_na_g, g_na_l, iapp, k_pump, k_so_ini, na_ex_ini, na_pump, na_so_ini, t, t1, t2, t3, vol_ex, vol_so) = (-1) / c * (i_na(v, n, k_so, k_ex, h, g_na_g, g_na_l, k_pump, k_so_ini, na_ex_ini, na_pump, na_so_ini, t, t1, t2, t3, vol_ex, vol_so) + i_k(v, n, k_so, k_ex, g_k_g, g_k_l, k_pump, k_so_ini, na_pump, na_so_ini, t, t1, t2, t3) - iapp)
- n_dot(v, n, k_so, k_ex, phi) = phi * (alpha_n(v) * (1 - n) - beta_n(v) * n)
- k_so_dot(v, n, k_so, k_ex, conv, g_k_g, g_k_l, k_pump, k_so_ini, na_pump, na_so_ini, t, t1, t2, t3, vol_so) = (-1) / vol_so * conv * i_k(v, n, k_so, k_ex, g_k_g, g_k_l, k_pump, k_so_ini, na_pump, na_so_ini, t, t1, t2, t3)
- k_ex_dot(v, n, k_so, k_ex, conv, f_diff, g_k_g, g_k_l, k_pump, k_so_ini, kbath, na_pump, na_so_ini, t, t1, t2, t3, vol_ex) = 1 / vol_ex * conv * i_k(v, n, k_so, k_ex, g_k_g, g_k_l, k_pump, k_so_ini, na_pump, na_so_ini, t, t1, t2, t3) + jdiff(k_ex, f_diff, kbath)
- h_dot(v, h, phi, vmax) = 1 / tau_h(v, phi, vmax) * (h_inf(v) - h)

Parameters
t1 (t1 = 10) = 10; t2 (t2 = 17.1) = 17.1; t3 (t3 = 22.1) = 22.1; kbath (kbath = 4.0) = 4; iapp (iapp = 0) = 0; v (v = -67.971672) = -67.9717; n (n = 0.065193631) = 0.0651936; k_so (k_so = 131.07088) = 131.071; k_ex (k_ex = 4.0102115) = 4.01021; h (h = 0.69483376) = 0.694834; f_diff (f_diff = 0.05) = 0.05; vmax (vmax = -66.8091) = -66.8091
vol_so (vol_so = 2.16) = 2.16; vol_ex (vol_ex = 0.72) = 0.72; na_so_ini (na_so_ini = 27.) = 27; k_so_ini (k_so_ini = 130.98993) = 130.99; na_ex_ini (na_ex_ini = 120.) = 120; g_na_l (g_na_l = 0.0175) = 0.0175; g_na_g (g_na_g = 100.) = 100; g_k_l (g_k_l = 0.05) = 0.05; g_k_g (g_k_g = 40.) = 40; na_pump (na_pump = 25) = 25; k_pump (k_pump = 5.5) = 5.5; phi (phi = 3) = 3
c (c = 1) = 1; conv (conv = 9.55589e-05) = 9.55589e-05